CDC42EP5: pathway-derived functional interactions
Reactome functional interaction network. Organism: Homo sapiens.

CDC42EP5 is acted on by [catalysis] MAPK6, MAPKAPK5, SEPTIN7.
CDC42EP5 is functionally linked, without direction, to [same complex, shared input] CDC42.